Reaction catalysed:
- a 1,2-diacyl-sn-glycero-3-phosphate + CTP + H(+) = a CDP-1,2-diacyl-sn-glycerol + diphosphate
Rhea reactions: a 1,2-diacyl-sn-glycero-3-phosphate + CTP + H(+) = a CDP-1,2-diacyl-sn-glycerol + diphosphate (RHEA:16229)
Cofactors recorded on its proteins: Mg(2+) (23), Co(2+) (4), Cu(2+) (4)
Pathways recorded on its proteins:
- Phospholipid metabolism; CDP-diacylglycerol biosynthesis; CDP-diacylglycerol from sn-glycerol 3-phosphate (70)

Swiss-Prot proteins (71 in 54 organisms):
- Aquifex aeolicus (strain VF5): cdsA (O67292)
- Arabidopsis thaliana (Mouse-ear cress): CDS1 (O04928), CDS2 (O49639), CDS3 (Q1PE48), CDS4 (Q94A03), CDS5 (Q9M001)
- Bacillus subtilis (strain 168): cdsA (O31752)
- Bos taurus (Bovine): CDS2 (A0JNC1), TAMM41 (Q32L81)
- Brucella abortus (strain 2308): cdsA (Q2YRP9)
- Brucella abortus biovar 1 (strain 9-941): cdsA (P0C102)
- Brucella melitensis biotype 1 (strain ATCC 23456 / CCUG 17765 / NCTC 10094 / 16M): cdsA (Q8YHH2)
- Brucella suis biovar 1 (strain 1330): cdsA (Q8G0E0)
- Caenorhabditis briggsae: CBG04116 (Q61X59)
- Caenorhabditis elegans: cdgs-1 (P53439), Y71F9B.2 (Q9N4G7)
- Chlamydia muridarum (strain MoPn / Nigg): cdsA (Q9PJU1)
- Chlamydia pneumoniae (Chlamydophila pneumoniae): cdsA (Q9Z7Y6)
- Chlamydia trachomatis serovar D (strain ATCC VR-885 / DSM 19411 / UW-3/Cx): cdsA (O84457)
- Danio rerio (Zebrafish) (Brachydanio rerio): tamm41 (Q3B7H2)
- Dictyostelium discoideum (Social amoeba): cdsA (Q55D90), DDB_G0277049 (Q550P4)
- Drosophila melanogaster (Fruit fly): Cds (P56079), CG33331 (Q8INF2)
- Encephalitozoon cuniculi (strain GB-M1) (Microsporidian parasite): CDS1 (Q95ZE3)
- Escherichia coli (strain K12): cdsA (P0ABG1), ynbB (P76091)
- Escherichia coli O157:H7: cdsA (P0ABG2)
- Haemophilus influenzae (strain ATCC 51907 / DSM 11121 / KW20 / Rd): cdsA (P44937)
- Helicobacter pylori (strain ATCC 700392 / 26695) (Campylobacter pylori): cdsA (O25004)
- Helicobacter pylori (strain J99 / ATCC 700824) (Campylobacter pylori J99): cdsA (Q9ZML7)
- Homo sapiens (Human): CDS1 (Q92903), CDS2 (O95674), TAMM41 (Q96BW9)
- Mus musculus (Mouse): Cds1 (P98191), Cds2 (Q99L43), Tamm41 (Q3TUH1)
- Mycobacterium bovis (strain ATCC BAA-935 / AF2122/97): cdsA (P63759)
- Mycobacterium leprae (strain TN): cdsA (Q9CBU1)
- Mycobacterium tuberculosis (strain ATCC 25618 / H37Rv): cdsA (P9WPF7)
- Mycobacterium tuberculosis (strain CDC 1551 / Oshkosh): cdsA (P9WPF6)
- Mycoplasmoides genitalium (strain ATCC 33530 / DSM 19775 / NCTC 10195 / G37) (Mycoplasma genitalium): cdsA (Q49433)
- Mycoplasmoides pneumoniae (strain ATCC 29342 / M129 / Subtype 1) (Mycoplasma pneumoniae): cdsA (P75160)
- Pseudomonas aeruginosa (strain ATCC 15692 / DSM 22644 / CIP 104116 / JCM 14847 / LMG 12228 / 1C / PRS 101 / PAO1): cdsA (Q59640)
- Rattus norvegicus (Rat): Cds1 (O35052), Cds2 (Q91XU8), Tamm41 (D3ZKT0)
- Rickettsia bellii (strain RML369-C): cdsA (Q1RII7)
- Rickettsia conorii (strain ATCC VR-613 / Malish 7): cdsA (Q92I31)
- Rickettsia felis (strain ATCC VR-1525 / URRWXCal2) (Rickettsia azadi): cdsA (Q4ULR7)
- Rickettsia prowazekii (strain Madrid E): cdsA (Q9ZDA8)
- Rickettsia typhi (strain ATCC VR-144 / Wilmington): cdsA (Q68WV5)
- Saccharomyces cerevisiae (strain ATCC 204508 / S288c) (Baker's yeast): CDS1 (P38221), TAM41 (P53230)
- Schizosaccharomyces pombe (strain 972 / ATCC 24843) (Fission yeast): SPBC13A2.03 (Q9P381), tam41 (O74339)
- Shigella flexneri: cdsA (P0ABG3)
- Solanum tuberosum (Potato): CDS1 (O04940)
- Staphylococcus aureus (strain COL): cdsA (Q5HGH0)
- Staphylococcus aureus (strain MRSA252): cdsA (Q6GHH4)
- Staphylococcus aureus (strain MSSA476): cdsA (Q6G9V2)
- Staphylococcus aureus (strain MW2): cdsA (Q7A121)
- Staphylococcus aureus (strain Mu50 / ATCC 700699): cdsA (Q99UL1)
- Staphylococcus aureus (strain N315): cdsA (Q7A5Y4)
- Staphylococcus epidermidis (strain ATCC 12228 / FDA PCI 1200): cdsA (Q8CST9)
- Staphylococcus epidermidis (strain ATCC 35984 / DSM 28319 / BCRC 17069 / CCUG 31568 / BM 3577 / RP62A): cdsA (Q5HPT0)
- Staphylococcus haemolyticus (strain JCSC1435): cdsA (Q4L5W3)
- Staphylococcus saprophyticus subsp. saprophyticus (strain ATCC 15305 / DSM 20229 / NCIMB 8711 / NCTC 7292 / S-41): cdsA (Q49X46)
- Synechocystis sp. (strain ATCC 27184 / PCC 6803 / Kazusa): cdsA (P73548)
- Thermotoga maritima (strain ATCC 43589 / DSM 3109 / JCM 10099 / NBRC 100826 / MSB8): cdsA (Q9X1B7)
- Xenopus laevis (African clawed frog): tamm41 (Q6DJM2)

This is EC 2.7.7.41, phosphatidate cytidylyltransferase.
Other names: CDP-diacylglycerol synthase; CDP-diglyceride diphosphorylase; CDP-diglyceride pyrophosphorylase; CDP-diglyceride synthetase
Class: Transferases (EC 2.-.-.-) > Transferring phosphorus-containing groups (EC 2.7.-.-) > Nucleotidyltransferases (EC 2.7.7.-)
